Compound: tRNA containing N7-methylguanine
KEGG compound C04160

Properties
  Formula: C11H16N5O8P(C5H8O6PR)n(C5H8O6PR)n

Reactions
  S-Adenosyl-L-methionine + tRNA guanine <=> S-Adenosyl-L-homocysteine + tRNA containing N7-methylguanine (R00600, EC 2.1.1.33)

Comment
  Generic compound in reaction hierarchy

Cross-references
  PubChem: 6844
